Regulatory networks associated with MADS-box genes in response to cold stress
Roles of MADS-box transcription factors in plant responses to abiotic and biotic stresses. Na Liu, et al. Plant Commun. 2026 Apr 13;7(4). PMC13084090, F3

Regulatory networks associated with MADS-box genes in response to cold stress.In rice, OsMADS25 acts as a positive regulator of chilling tolerance by upregulating the expression of ROS scavenging-related genes, including LTG1, OsDREB6, and OsTPP1. OsMADS57 activates OsWRKY94 transcription in response to cold stress. In addition, OsMADS57 can directly promote D14 transcription, thereby inhibiting tillering under low-temperature conditions, activating cold-responsive genes (e.g., OsWRKY94), and restricting organ formation. In Arabidopsis, the flowering-time gene SOC1/AGL20 serves as a negative regulator of cold-response pathways. It directly represses CBF genes, delays flowering by increasing FLC expression during transient cold periods in autumn or early spring, and suppresses cold responses during floral induction through SOC1/AGL20-mediated repression of cold-inducible genes. In tomato, the MADS-box genes TM4, TM5, TM6, and TAG1 are strongly upregulated under low-temperature conditions and may be linked to flower abnormalities. In ginkgo, GbMADS9 positively regulates cold tolerance through mechanisms similar to those involved in osmotic stress regulation. In pepper, CaMADS mitigates cold-induced oxidative stress, resulting in reduced oxidative damage in CaMADS-overexpressing plants
